Curated chemical-gene interactions, Comparative Toxicogenomics Database
Organism: organism not stated

The compound results in decreased activity of protein:
- SIRT1 (PMID 22146233)

Compound: N-(3-((2-hydroxynaphthalen-1-ylmethylene)amino)phenyl)-2-phenylpropionamide (MeSH C539427)
